RHEA:35079: doxorubicin(in) = doxorubicin(out)

Left side:
- doxorubicin [doxorubicin(1+)] (inside): CHEBI:64816; formula C27H30NO11, charge 1; SMILES COc1cccc2c1C(=O)c1c(O)c3c(c(O)c1C2=O)C[C@@](O)(C(=O)CO)C[C@@H]3O[C@H]1C[C@H]([NH3+])[C@H](O)[C@H](C)O1
Right side:
- doxorubicin [doxorubicin(1+)] (outside): CHEBI:64816; formula C27H30NO11, charge 1; SMILES COc1cccc2c1C(=O)c1c(O)c3c(c(O)c1C2=O)C[C@@](O)(C(=O)CO)C[C@@H]3O[C@H]1C[C@H]([NH3+])[C@H](O)[C@H](C)O1
Reaction SMILES (left to right): COC1=C2C(=O)C3=C(O)C4=C(C[C@@](O)(C(=O)CO)C[C@@H]4O[C@H]4C[C@H]([NH3+])[C@H](O)[C@H](C)O4)C(O)=C3C(=O)C2=CC=C1>>COC1=C2C(=O)C3=C(O)C4=C(C[C@@](O)(C(=O)CO)C[C@@H]4O[C@H]4C[C@H]([NH3+])[C@H](O)[C@H](C)O4)C(O)=C3C(=O)C2=CC=C1
Status: approved, transport across a membrane, chemically balanced.

Literature: PMID:20212112
